Reaction: 16-hydroxyhexadecanoyl-CoA + 2 H(+) + 2 NADPH = hexadecane-1,16-diol + 2 NADP(+) + CoA
Mass and charge balanced.
Compounds:
- 16-hydroxyhexadecanoyl-CoA (MNXM145650; chebi:84207), C37H62N7O18P3S, charge -4, SMILES CC(C)(COP(=O)([O-])OP(=O)([O-])OC[C@H]1O[C@@H](N2C=NC3=C2N=CN=C3N)[C@H](O)[C@@H]1OP(=O)([O-])[O-])[C@@H](O)C(=O)NCCC(=O)NCCSC(=O)CCCCCCCCCCCCCCCO
- H(+) (MNXM1; mnx:PROTON), H, charge 1, SMILES [H+]
- NADPH (MNXM738702; chebi:57783), C21H26N7O17P3, charge -4, SMILES NC(=O)C1=CN([C@@H]2O[C@H](COP(=O)([O-])OP(=O)([O-])OC[C@H]3O[C@@H](N4C=NC5=C4N=CN=C5N)[C@H](OP(=O)([O-])[O-])[C@@H]3O)[C@@H](O)[C@H]2O)C=CC1
- hexadecane-1,16-diol (MNXM32027; chebi:195244), C16H34O2, charge 0, SMILES OCCCCCCCCCCCCCCCCO
- NADP(+) (MNXM5; chebi:58349), C21H25N7O17P3, charge -3, SMILES NC(=O)C1=CC=C[N+]([C@@H]2O[C@H](COP(=O)([O-])OP(=O)([O-])OC[C@H]3O[C@@H](N4C=NC5=C4N=CN=C5N)[C@H](OP(=O)([O-])[O-])[C@@H]3O)[C@@H](O)[C@H]2O)=C1
- CoA (MNXM727276; chebi:57287), C21H32N7O16P3S, charge -4, SMILES CC(C)(COP(=O)([O-])OP(=O)([O-])OC[C@H]1O[C@@H](N2C=NC3=C2N=CN=C3N)[C@H](O)[C@@H]1OP(=O)([O-])[O-])[C@@H](O)C(=O)NCCC(=O)NCCS

The same reaction in each source database:
- MetaCyc: 16-hydroxypalmitoyl-CoA + 2 NADPH + 2 H+ => 1,16-hexadecane-diol + coenzyme A + 2 NADP+
- ModelSEED: 2 NADPH + 2 H+ + 16-hydroxy-hexadecanoyl-CoA = 2 NADP + CoA + 1,16-hexadecandiol

Names: alcohol-forming fatty acyl-CoA reductase (NADPH)
EC numbers: 1.2.1.84 (alcohol-forming fatty acyl-CoA reductase (NADPH))
Source identifiers: MetaCyc RXN-16403, ModelSEED rxn46087
MetaNetX MNXR120057
